Organism: Homo sapiens

Steps in order:

(1) Binding
Reaction: common beta [plasma membrane (integral to plasma membrane)] + IL-3R alpha (IL3RA) [plasma membrane (integral to plasma membrane)] + IL-3 [extracellular] => IL-3:JAK2:IL-3R:JAK1 [plasma membrane]
Where:
  common beta: any of CSF2RB
  IL-3: any of IL3
  IL-3:JAK2:IL-3R:JAK1 = complex of JAK2:IL-3R:JAK1 {form 2}, IL-3
  JAK2:IL-3R:JAK1 {form 2} = complex of JAK2, IL-3R {form 1}, JAK1
  JAK2: any of JAK2
  IL-3R {form 1} = complex of IL-3R alpha (IL3RA), common beta
  JAK1: any of JAK1
Evidence (PubMed): 14564341, 9794243
Leads to: step 2

(2) Autophosphorylation
Reaction: JAK2 + JAK1 => JAK2_p {phosphorylated} + JAK1_p {phosphorylated}
Location: plasma membrane (extrinsic to internal side of plasma membrane)
Where:
  JAK2_p: any of JAK2
  JAK1_p: any of JAK1
Evidence (PubMed): 14564341, 9287210
Leads to: step 3

(3) Phosphorylation
Reaction: common beta => common beta_p {phosphorylated at 866, phosphorylated at 806, phosphorylated at 750, phosphorylated at 695, phosphorylated at 612, phosphorylated at 577}
Location: plasma membrane (integral to plasma membrane)
Catalysed by: JAK2_p {phosphorylated} [plasma membrane (extrinsic to internal side of plasma membrane)]
Where:
  common beta_p: any of CSF2RB
Evidence (PubMed): 14564341, 9794243
Leads to: step 4

(4) Binding
Reaction: STAT5 [cytosol] + common beta_p {phosphorylated at 866, phosphorylated at 806, phosphorylated at 750, phosphorylated at 695, phosphorylated at 612, phosphorylated at 577} [plasma membrane (integral to plasma membrane)] => JAK2:IL-3R:JAK1:STAT5 {form 1} [plasma membrane]
Where:
  STAT5: any of STAT5B, STAT5A
  JAK2:IL-3R:JAK1:STAT5 {form 1} = complex of JAK1_p {phosphorylated}, JAK2_p {phosphorylated}, IL-3R {form 2}, STAT5
  IL-3R {form 2} = complex of common beta_p {phosphorylated at 866, phosphorylated at 806, phosphorylated at 750, phosphorylated at 695, phosphorylated at 612, phosphorylated at 577}, IL-3R alpha (IL3RA)
Evidence (PubMed): 14564341, 9794243
Leads to: step 5

(5) Phosphorylation
Reaction: STAT5 => STAT5_p {phosphorylated}
Location: plasma membrane (extrinsic to internal side of plasma membrane)
Catalysed by: JAK2_p {phosphorylated}
Where:
  STAT5_p: any of STAT5B, STAT5A
Evidence (PubMed): 14564341, 9794243
Leads to: step 6

(6) Dissociation
Reaction: JAK2:IL-3R:JAK1:STAT5 {form 2} [plasma membrane] => STAT5_p {phosphorylated} [cytosol] + JAK2:IL-3R:JAK1 {form 1} [plasma membrane]
Where:
  JAK2:IL-3R:JAK1:STAT5 {form 2} = complex of JAK1_p {phosphorylated}, IL-3R {form 2}, STAT5_p {phosphorylated}, JAK2_p {phosphorylated}
  JAK2:IL-3R:JAK1 {form 1} = complex of IL-3R {form 2}, JAK2_p {phosphorylated}, JAK1_p {phosphorylated}
Evidence (PubMed): 9794243, 14564341
Leads to: step 7

(7) Binding
Reaction: STAT5_p {phosphorylated} + STAT5_p {phosphorylated} => STAT5 homodimer
Location: cytosol
Where:
  STAT5 homodimer = complex of STAT5_p {phosphorylated}, STAT5_p {phosphorylated}
Evidence (PubMed): 16868550, 14564341, 15125881, 10379911, 15996891
Leads to: step 8

(8) Translocation
Reaction: STAT5 homodimer [cytosol] => STAT5 homodimer [nucleus]
Evidence (PubMed): 14564341, 15996891, 10379911, 16868550, 15125881, 15561601
Leads to: step 9

(9) Binding
Reaction: GAS (IGS_0000018) (DNA) [chromatin] + STAT5 homodimer [nucleus] => STAT5 homodimer:GAS [nucleus]
Where:
  STAT5 homodimer:GAS = complex of GAS (IGS_0000018) (DNA), STAT5 homodimer
Evidence (PubMed): 15561601, 10379911

Members (8): CSF2RB, IGS_0000018, IL3, IL3RA, JAK1, JAK2, STAT5A, STAT5B

Name of the pathway: IL-3 signaling pathway(JAK1 JAK2 STAT5) ( IL-3 signaling(JAK1 JAK2 STAT5) )
INOH (Pathway Commons 12) IEV_0000135

Evidence (PubMed): 14564341, 9794243, 15561601